curcumin synthase
Rhea reaction RHEA:34823

Enzyme classification: EC 2.3.1.217, curcumin synthase
Equation: (E)-feruloylacetyl-CoA + (E)-feruloyl-CoA + H2O = curcumin + CO2 + 2 CoA
Left side:
- (E)-feruloylacetyl-CoA [trans-feruloylacetyl-CoA(4−)]: CHEBI:142389; formula C33H42N7O20P3S, charge -4; SMILES COc1cc(/C=C/C(=O)CC(=O)SCCNC(=O)CCNC(=O)C(O)C(C)(C)COP(=O)([O-])OP(=O)([O-])OC[C@H]2O[C@@H](n3cnc4c(N)ncnc43)[C@H](O)[C@@H]2OP(=O)([O-])[O-])ccc1O
- (E)-feruloyl-CoA [trans-feruloyl-CoA(4−)]: CHEBI:87305; formula C31H40N7O19P3S, charge -4; SMILES COc1cc(/C=C/C(=O)SCCNC(=O)CCNC(=O)[C@H](O)C(C)(C)COP(=O)([O-])OP(=O)([O-])OC[C@H]2O[C@@H](n3cnc4c(N)ncnc43)[C@H](O)[C@@H]2OP(=O)([O-])[O-])ccc1O
- H2O [water]: CHEBI:15377; formula H2O, charge 0; SMILES O
Right side:
- curcumin: CHEBI:3962; formula C21H20O6, charge 0; SMILES COc1cc(/C=C/C(=O)CC(=O)/C=C/c2ccc(O)c(OC)c2)ccc1O
- CO2 [carbon dioxide]: CHEBI:16526; formula CO2, charge 0; SMILES O=C=O
- 2 x CoA [coenzyme A(4−)]: CHEBI:57287; formula C21H32N7O16P3S, charge -4; SMILES CC(C)(COP(=O)([O-])OP(=O)([O-])OC[C@H]1O[C@@H](n2cnc3c(N)ncnc32)[C@H](O)[C@@H]1OP(=O)([O-])[O-])[C@@H](O)C(=O)NCCC(=O)NCCS
Reaction SMILES (left to right): COC1=CC(/C=C/C(=O)CC(=O)SCCNC(=O)CCNC(=O)C(O)C(C)(C)COP(=O)([O-])OP(=O)([O-])OC[C@H]2O[C@@H](N3C=NC4=C3N=CN=C4N)[C@H](O)[C@@H]2OP(=O)([O-])[O-])=CC=C1O.COC1=C(O)C=CC(/C=C/C(=O)SCCNC(=O)CCNC(=O)[C@H](O)C(C)(C)COP(=O)([O-])OP(=O)([O-])OC[C@H]2O[C@@H](N3C=NC4=C3N=CN=C4N)[C@H](O)[C@@H]2OP(=O)([O-])[O-])=C1.[H]O[H]>>COC1=C(O)C=CC(/C=C/C(=O)CC(=O)/C=C/C2=CC(OC)=C(O)C=C2)=C1.O=C=O.CC(C)(COP(=O)([O-])OP(=O)([O-])OC[C@H]1O[C@@H](N2C=NC3=C2N=CN=C3N)[C@H](O)[C@@H]1OP(=O)([O-])[O-])[C@@H](O)C(=O)NCCC(=O)NCCS.CC(C)(COP(=O)([O-])OP(=O)([O-])OC[C@H]1O[C@@H](N2C=NC3=C2N=CN=C3N)[C@H](O)[C@@H]1OP(=O)([O-])[O-])[C@@H](O)C(=O)NCCC(=O)NCCS
Status: approved, chemically balanced.
Gene Ontology function: GO:0102106 curcumin synthase activity
Cross-references: MetaCyc RXN-11226; KEGG R08810

Enzymes curated in Swiss-Prot (3 proteins, 1 organisms):
- Curcuma longa (Turmeric) (Curcuma domestica): CURS1, Curcumin synthase 1 (C0SVZ6; experimental; PMID:19258320, PMID:21148316); CURS2, Curcumin synthase 2 (C6L7V8; experimental; PMID:19622354); CURS3, Curcumin synthase 3 (C6L7V9; experimental; PMID:19622354)

Literature: PMID:20080733, PMID:11389739
